Possible Homo sapiens genes, matched automatically to the figure's text: MYD88, TNFAIP3, TRAF6, NLRP3, EGR1, TNF

Caption: Changes in proteins induced in the cytosol of microglia activated by BzATP and lipopolysaccharide (LPS). LPS (lipopolysaccharide); BzATP (2’-3’-O-(4-benzoyl benzoyl) adenosine 5’-triphosphate); TLR (Toll receptor); MYD88 (myeloid differentiation primary response 88); IRAK (interleukin-1 receptor associated kinase); MAPK (mitogen-activated protein kinase); ERK (extracellular signal-regulated kinase). MyD88 and IRAK are downstream members of the Toll-like receptor (TLR) inflammatory signaling pathway that leads to several functional outputs, including the activation of nuclear factor-kappa B (NFκB), and the release of proinflammatory cytokines. →, activates; ⊥, inhibits
Paper: Therapeutic agents for Alzheimer’s disease: a critical appraisal. Marta Weinstock, et al. Front Aging Neurosci. 2024;16(NA). PMC11663918, F1
Pathway figure: Changes in proteins induced in the cytosol of microglia activated by BzATP and lipopolysaccharide (LPS)
